MNXR204389: reaction in the MetaNetX namespace

Reaction: D-glucuronate (MNXM1105765) + H(+) (MNXM1) + carbamazepine (MNXM5653) = carbamazepine N-glucuronide (MNXM1412505) + H2O (WATER)
Mass and charge balanced.

The same reaction in each source database:
- VMH CBZ_GLC_GLCAASE: Water + Carbamazepine Glucuronide => D-glucuronate + Carbamazepine
- VMH CBZ_GLC_GLCAASEe: Water + Carbamazepine Glucuronide => D-glucuronate + Carbamazepine
- VMH CBZ_GLC_GLCAASEepp: Water + Carbamazepine Glucuronide => D-glucuronate + Carbamazepine
